References for The Putative Tmie Gentamiein Uptake Mechanosensitive Channel (Tmie) Family (TC 9.A.30)
============================================================

Fettiplace, R. (2016). Is TMC1 the Hair Cell Mechanotransducer Channel? Biophys. J. 111: 3-9. 27410728
Park, S., J.H. Lee, H.J. Cho, K.Y. Lee, M.O. Kim, B.W. Yun, and Z. Ryoo. (2013). tmie Is Required for Gentamicin Uptake by the Hair Cells of Mice. Comp Med 63: 136-142. 23582420
Qiu, X. and U. Müller. (2018). Mechanically Gated Ion Channels in Mammalian Hair Cells. Front Cell Neurosci 12: 100. 29755320
Wu, Z., N. Grillet, B. Zhao, C. Cunningham, S. Harkins-Perry, B. Coste, S. Ranade, N. Zebarjadi, M. Beurg, R. Fettiplace, A. Patapoutian, and U. Müller. (2016). Mechanosensory hair cells express two molecularly distinct mechanotransduction channels. Nat Neurosci. [Epub: Ahead of Print] 27893727
Zhao, B., Z. Wu, N. Grillet, L. Yan, W. Xiong, S. Harkins-Perry, and U. Müller. (2014). TMIE is an essential component of the mechanotransduction machinery of cochlear hair cells. Neuron. 84: 954-967. 25467981